ATR (ATR checkpoint kinase)
Homo sapiens, PhosphoSitePlus regulatory sites

Protein type: EC 2.7.11.1; KINASE; Kinase, protein; Membrane protein, integral; Protein kinase, Ser/Thr (non-receptor); Protein kinase, atypical
UniProt: Q13535

Modified sites with a known effect (7):
- S428 phosphorylation: SSNSDGIsPKRRRLS | function: activity, induced; molecular association, regulation; ubiquitination; intracellular localization; phosphorylation; enzymatic activity, induced | process: cell cycle regulation; DNA repair, induced; apoptosis, induced; cell growth, induced; DNA repair, inhibited; transcription, altered; cell growth, altered | protein binding: PIN1 (induced); BID (disrupted); BID (induced) | note: MRE11A promotes its exonuclease activity | PMID 17976513; 24639502; 26387736; 32984322; 33857133; 34718349; 35951367; 36563124
- S435 phosphorylation: SPKRRRLsSSLNPSK | function: molecular association, regulation | process: DNA repair, induced; chromatin organization, altered; signaling pathway regulation | protein binding: XPA (induced); AKAP12 (induced) | note: MC1R signaling enhances NER ;  MC1R-cAMP-PKA pathway; suppress UV induced mutagenesis | PMID 24950377; 27683220
- S1333 phosphorylation: ETVEPIIsQLVTVLL | function: enzymatic activity, induced | process: cell cycle regulation | note: S1333 A or D mutant, no noticeable checkpoint or replication defects | PMID 24901225
- T1566 phosphorylation: DDQHTINtQDIASDL | process: cell cycle regulation; cell growth, induced | PMID 21908846
- T1578 phosphorylation: SDLCQLStQTVFSML | process: cell cycle regulation; cell growth, induced | PMID 21908846
- T1589 phosphorylation: FSMLDHLtQWARHKF | process: cell cycle regulation; cell growth, induced | PMID 21908846
- T1989 phosphorylation: LCFPENEtPPEGKNM | domain FAT | function: molecular association, regulation; phosphorylation; enzymatic activity, induced | process: cell cycle regulation; carcinogenesis, induced; cell growth, induced; chromatin organization, altered; apoptosis, inhibited | protein binding: TOPBP1 (induced) | PMID 21705319; 21777809; 24876101; 28592488; 33848395; 34676045; 35798878
